MNXR168496: reaction in the MetaNetX namespace

Reaction: malonyl-CoA + hexadecanoyl-CoA + methylmalonyl-CoA + 2 H(+) = 2 CO2 + 4-hydroxy-5-methyl-6-pentadecylpyran-2-one + 3 CoA
Mass and charge balanced.

The same reaction in each source database:
- Rhea 44296: methylmalonyl-CoA + hexadecanoyl-CoA + malonyl-CoA + 2 H(+) = 4-hydroxy-5-methyl-6-pentadecylpyran-2-one + 2 CO2 + 3 CoA
